Reaction: H(+) (MNXM1) + NADP(+) (MNXM5) + dADP (MNXM735047) = dATP (MNXM286) + NAD(+) (MNXM8)
Mass and charge balanced.

The same reaction in each source database:
- BiGG: DADP C10H12N5O9P2 + H+ + Nicotinamide adenine dinucleotide phosphate = DATP C10H12N5O12P3 + Nicotinamide adenine dinucleotide
- Rhea: dATP + NAD(+) = dADP + NADP(+) + H(+)
- ModelSEED: NAD + dATP = NADP + H+ + dADP

Names: NAD kinase dATP; NAD kinase (dATP); NADK2; NAD(+) kinase
EC numbers: 2.7.1.23 (NAD(+) kinase)
Source identifiers: BiGG NADK2, Rhea 75175, ModelSEED rxn10057
MetaNetX MNXR101884
